Enzyme: PDRP1
Species: Zea mays
Database: iPTMnet
Note: the organism is that of the substrates

Substrates (phosphorylation sites) (1):
- LOC542759 (pyruvate, orthophosphate dikinase 1): S528 (UniProt); T527 (UniProt); PMID 24710069, 22833285
